Lipoprotein biosynthesis (diacylglyceryl transfer) in Dehalococcoides mccartyi (strain ATCC BAA-2100 / JCM 16839 / KCTC 5957 / BAV1)

Class: Protein modification

Member: Phosphatidylglycerol--prolipoprotein diacylglyceryl transferase, gene lgt (DehaBAV1_0857), UniProt A5FQU1, EC 2.5.1.145
  L-cysteinyl-[prolipoprotein] + a 1,2-diacyl-sn-glycero-3-phospho-(1'-sn-glycerol) = an S-1,2-diacyl-sn-glyceryl-L-cysteinyl-[prolipoprotein] + sn-glycerol 1-phosphate + H(+) [RHEA:56712]
  Location: Cell membrane; Multi-pass membrane protein
  Function: Catalyzes the transfer of the diacylglyceryl group from phosphatidylglycerol to the sulfhydryl group of the N-terminal cysteine of a prolipoprotein, the first step in the formation of mature lipoproteins.
  Evidence for the pathway: by sequence model
